F2RL3 (coagulation factor II (thrombin) receptor-like 3)
Signalling relations curated in SPIKE. Organism: Homo sapiens.

- Member of: Activated PAR [plasma membrane] (family); Rhodopsin-delta (family)